RHEA:69072: serotonin + O2 + H2O = (5-hydroxyindol-3-yl)acetaldehyde + H2O2 + NH4(+)

Left side:
- serotonin [serotonin(1+)]: CHEBI:350546; formula C10H13N2O, charge 1; SMILES [NH3+]CCc1c[nH]c2ccc(O)cc12
- O2 [dioxygen]: CHEBI:15379; formula O2, charge 0; SMILES O=O
- H2O [water]: CHEBI:15377; formula H2O, charge 0; SMILES O
Right side:
- (5-hydroxyindol-3-yl)acetaldehyde: CHEBI:50157; formula C10H9NO2, charge 0; SMILES O=CCc1c[nH]c2ccc(O)cc12
- H2O2 [hydrogen peroxide]: CHEBI:16240; formula H2O2, charge 0; SMILES OO
- NH4(+) [ammonium]: CHEBI:28938; formula H4N, charge 1; SMILES [NH4+]
Reaction SMILES (left to right): [NH3+]CCC1=CNC2=CC=C(O)C=C12.O=O.[H]O[H]>>O=CC/C1=C/NC2=CC=C(O)C=C21.[H]OO[H].[H][N+]([H])([H])[H]
Status: approved, chemically balanced.
Gene Ontology function: GO:0008131 primary methylamine oxidase activity
Cross-references: Reactome R-HSA-141186.4; MetaCyc RXN-10778; KEGG R02908
Specific form of: a primary methyl amine + O2 + H2O = an aldehyde + H2O2 + NH4(+) (RHEA:16153)

Enzymes curated in Swiss-Prot (10 proteins, 10 organisms):
- Danio rerio (Zebrafish) (Brachydanio rerio): mao, Amine oxidase [flavin-containing] (Q6NSN2; experimental; PMID:15621520, PMID:16917825)
- Homo sapiens (Human): MAOA, Amine oxidase [flavin-containing] A (P21397; experimental; PMID:20493079, PMID:24169519, PMID:8316221)
- Mus musculus (Mouse): Maoa, Amine oxidase [flavin-containing] A (Q64133; experimental; PMID:7792602)
- Rattus norvegicus (Rat): Maoa, Amine oxidase [flavin-containing] A (P21396; experimental; PMID:20493079, PMID:9162023)
- Bos taurus (Bovine): MAOA, Amine oxidase [flavin-containing] A (P21398; by similarity)
- Canis lupus familiaris (Dog) (Canis familiaris): MAOA, Amine oxidase [flavin-containing] A (P58027; by similarity)
- Equus caballus (Horse): MAOA, Amine oxidase [flavin-containing] A (Q5NU32; by similarity)
- Ovis aries (Sheep): MAOA, Amine oxidase [flavin-containing] A (O18851; by similarity)
- Pongo abelii (Sumatran orangutan) (Pongo pygmaeus abelii): MAOA, Amine oxidase [flavin-containing] A (Q5RE60; by similarity)
- Sus scrofa (Pig): MAOA, Amine oxidase [flavin-containing] A (Q6Q2J0; by similarity)

Literature: PMID:32845149, PMID:29637260, PMID:8443155, PMID:9162023, PMID:20493079
